Organism: Pantoea agglomerans pv. gypsophilae (Erwinia herbicola)

Member: Indoleacetamide hydrolase, gene iaaH, UniProt Q47860, EC 3.5.1.-
  Function: Hydrolyzes indole-3-acetamide (IAM) into indole-3-acetic acid (IAA).
Member: Tryptophan 2-monooxygenase, gene iaaM, UniProt Q47861, EC 1.13.12.3
  L-tryptophan + O2 = indole-3-acetamide + CO2 + H2O [RHEA:16165]
  Cofactors: FMN

Pathway: auxin biosynthesis (plant hormone metabolism) in Pantoea agglomerans pv. gypsophilae (Erwinia herbicola).
